Lipoate biosynthetic process and protein lipoylation (Dmel)
GO-CAM causal activity model. Organism: Drosophila melanogaster.
General: Waiting for new GO term to be available for MF : lipoyl-GcvH:protein N-lipoyltransferase activity GO:7770091

Activities:
1. lipoyl(octanoyl) transferase activity, enabled by Lipt2 [sequence similarity: GO_REF:0000024]
   O-(S-octanoylpantetheine-4-phosphoryl)serine(1-) residue (located in mitochondrion) + ppl => N(6)-octanoyl-L-lysine residue (located in mitochondrion) [GO_REF:0000024, GO_REF:0000036]
   occurs in: mitochondrion [GO_REF:0000024]
   part of: protein lipoylation [GO_REF:0000024]
2. lipoate synthase activity, enabled by Las [sequence similarity: GO_REF:0000024]
   N(6)-octanoyl-L-lysine residue (located in mitochondrion) => N(6)-[(R)-dihydrolipoyl]-L-lysine residue (located in mitochondrion) [GO_REF:0000024]
   occurs in: mitochondrion [GO_REF:0000024]
   part of: protein lipoylation [PMID 32648369]
3. lipoyl-GcvH:protein N-lipoyltransferase activity, enabled by Lipt1 [sequence similarity: GO_REF:0000024]
   input: N(6)-[(R)-dihydrolipoyl]-L-lysine residue (located in mitochondrion) [GO_REF:0000024]; Dlat [GO_REF:0000036]; Dbct [GO_REF:0000036]; Dlst [GO_REF:0000036]
   occurs in: mitochondrion [GO_REF:0000024]
   part of: protein lipoylation [GO_REF:0000024]

Gene products: Dbct, Dlat, Dlst, Las, Lipt1, Lipt2, ppl